Organism: Homo sapiens
Source: miRTarBase
Content: experimentally tested microRNA to target interactions; genes are those of the organism named

Weak evidence from HITS-CLIP, PMID 19536157 (8):
IFTAP, KCNRG, PARD6G, PKIA, SSX2IP, TUBD1, ZNF177, ZNF850

Weak evidence from HITS-CLIP, PMID 21572407 (1):
MED29

Weak evidence from HITS-CLIP, PMID 23313552 (5):
MAP1LC3B, NDEL1, SGSM2, SLX4IP, UBE2B

Weak evidence from HITS-CLIP, PMID 23706177 (3):
SRRM4, GPR173, RBM28

Weak evidence from HITS-CLIP, PMID 23824327 (83):
PGPEP1 NFKBID MINDY2 RSKR LEAP2 BIVM CD300E RAB27A TMEM198 ACTR1A TMEM170A KLF2 YARS2 ATP1A2 ODR4 SLC38A7 BRMS1L MICA SCRG1 YIPF4 ALDOA NHLRC2 CALCOCO2 GTF2H3 ZNF554
ZNF419 PLXDC1 ZNF74 ZYG11B CYP2W1 TSPAN14 NUDT3 PCYOX1 LIPG FASTKD4 SRFBP1 PLAAT3 RTTN MYOZ2 GP2 ZNF417 PDF ZNF845 FNBP1L NCKIPSD KIAA1549 RANGAP1 NDUFA9 LRRC57 GPKOW
LRIF1 MBD1 CCDC142 RABL3 ISCA2 MTO1 MRPL51 LONRF2 POLR3K TNFRSF10A NPTX1 CPE RPS6KA3 SBNO1 ZNF285 MTMR10 ZSWIM1 EMCN SGPL1 ZNF486 UBE2G2 CRCP COX19 REL CTCFL
SLC35E1 SPTLC2 TRPM7 CDKL1 IMPA2 CCDC77 PXMP4 RIF1

Weak evidence from HITS-CLIP, PMID 27418678 (47):
RND2, LONP2, TIMM50, ASB8, LRRC40, LIN52, PTPN14, TEX22, MLXIP, MOG, FADS1, KDSR, MYO10, SNAP47, TTL, SRCAP, YAE1, CCP110, ACP3, SMIM7, PPARGC1A, DNAH9, GTPBP1, TRIM38, FRMD4B,
NUP62, OS9, SHISA2, SCIN, BTBD19, COA7, MCM4, POLR2D, OSTM1, MAPK14, CCR4, FEM1A, TKFC, LSM10, PIGX, AS3MT, MRPS23, LAX1, PVR, LYRM4, KCNK6, GSKIP

Weak evidence from HITS-CLIP, PMID 28735896 (1):
CCBE1

Weak evidence from PAR-CLIP, PMID 20371350 (13):
CC2D1B DCAF10 GPR82 HNRNPC KANSL1 LY6H MRPL19 RABGEF1 SLC25A16 TMED4 TMEM120B TRIM29 ZNF277

Weak evidence from PAR-CLIP, PMID 21572407 (7):
- AP1S1 (adaptor related protein complex 1 subunit sigma 1)
- FLVCR1 (FLVCR choline and heme transporter 1)
- KLF13 (KLF transcription factor 13)
- LETM1 (leucine zipper and EF-hand containing transmembrane protein 1)
- NUFIP2 (nuclear FMR1 interacting protein 2)
- PLAG1 (PLAG1 zinc finger)
- TBX18 (T-box transcription factor 18)

Weak evidence from PAR-CLIP, PMID 22012620 (12):
- SLC4A1 (solute carrier family 4 member 1 (Diego blood group))
- PPIC (peptidylprolyl isomerase C)
- PRR11 (proline rich 11)
- THAP1 (THAP domain containing 1)
- METTL8 (methyltransferase 8, tRNA N3-cytidine)
- CD1D (CD1d molecule)
- CHRNB1 (cholinergic receptor nicotinic beta 1 subunit)
- PRORP (protein only RNase P catalytic subunit)
- SEC14L5 (SEC14 like lipid binding 5)
- CEP57L1 (centrosomal protein 57 like 1)
- EDA2R (ectodysplasin A2 receptor)
- ABCF1 (ATP binding cassette subfamily F member 1)

Weak evidence from PAR-CLIP, PMID 22100165 (9):
- RGS17 (regulator of G protein signaling 17)
- SLC60A2 (solute carrier family 60 member 2)
- AEN (apoptosis enhancing nuclease)
- ZNF562 (zinc finger protein 562)
- IFFO1 (intermediate filament family orphan 1)
- SDR39U1 (short chain dehydrogenase/reductase family 39U member 1)
- MYH9 (myosin heavy chain 9)
- EHD3 (EH domain containing 3)
- SLC12A3 (solute carrier family 12 member 3)

Weak evidence from PAR-CLIP, PMID 23446348 (16):
ARHGDIA, BLOC1S3, CNKSR3, FAM120AOS, GIGYF1, KCNMB1, LYPD6, MED28, OARD1, PIGP, PLEKHS1, PNPLA3, ZFP36, ZMIZ2, ZNF226, ZSCAN25

Weak evidence from PAR-CLIP, PMID 23592263 (47):
AGO2, ALG9, AR, B2M, C8orf33, CCND2, CREB3L2, DHODH, DNAJB4, DNLZ, DUSP7, FRMD8, GABARAPL1, GRWD1, GZMM, HIVEP3, HLA-A, HLA-C, IFNLR1, IFRD1, KHSRP, KIF2C, LCE1A, LNPEP, METTL22,
MIDN, MSN, PAGR1, POFUT3, RBM8A, REG4, SFMBT2, SFXN4, SLC5A6, SNRNP27, STK17B, SURF6, SVOP, TAGLN2, TMEM109, TTC8, UBE2S, USB1, WIZ, ZBTB7A, ZNF33A, ZNF451

Weak evidence from PAR-CLIP, PMID 24398324 (3):
ZBTB4, PGAM5, CCDC50

Weak evidence from PAR-CLIP, PMID 26701625 (32):
AP1B1 RAB11B MRPL4 SREBF1 SOCS7 CBL PRAG1 E2F3 YARS1 PPP2R1A FSTL1 CDC37 FOXK1 USP22 MAP2K7 COL1A1 DDA1 ICOSLG RAB1B SRD5A3 INAFM1 RPL41 TMEM51 PHLDA1 FOXP4
ODAPH TMEM33 DDX6 BZW1 ADGRL1 ARHGAP35 SETD1B

Weak evidence from PAR-CLIP, PMID 27292025 (29):
- CCPG1 (cell cycle progression 1)
- SP140L (SP140 like nuclear body protein)
- GPI (glucose-6-phosphate isomerase)
- CNBP (CCHC-type zinc finger nucleic acid binding protein)
- FAM184B (family with sequence similarity 184 member B)
- CPM (carboxypeptidase M)
- GPR63 (G protein-coupled receptor 63)
- CCDC198 (coiled-coil domain containing 198)
- CDK12 (cyclin dependent kinase 12)
- RNF11 (ring finger protein 11)
- BCL2L11 (BCL2 like 11)
- TMEM9 (transmembrane protein 9)
- KLHL38 (kelch like family member 38)
- FIGN (fidgetin, microtubule severing factor)
- TBC1D15 (TBC1 domain family member 15)
- NFIB (nuclear factor I B)
- SPATA2 (spermatogenesis associated 2)
- ZNF699 (zinc finger protein 699)
- VSTM4 (V-set and transmembrane domain containing 4)
- SCARA3 (scavenger receptor class A member 3)
- GNG7 (G protein subunit gamma 7)
- IBA57 (iron-sulfur cluster assembly factor IBA57)
- ST8SIA3 (ST8 alpha-N-acetyl-neuraminide alpha-2,8-sialyltransferase 3)
- ZNF207 (zinc finger protein 207)
- RPH3AL (rabphilin 3A like (without C2 domains))
- APOBEC3F (apolipoprotein B mRNA editing enzyme catalytic subunit 3F)
- KDM6B (lysine demethylase 6B)
- ARSL (arylsulfatase L)
- ZDHHC15 (zDHHC palmitoyltransferase 15)

microRNA: hsa-miR-4524a-3p
